# BOK
Organism: Homo sapiens
Identifier: Q9UMX3
Protein name: Bcl-2-related ovarian killer protein

Regulation collected from pathway and interaction resources:
- MCL1 (Induced myeloid leukemia cell differentiation protein Mcl-1) inhibits BOK [Cui2007, HPRD, Wang; PMID 10579309, 9356461]
- Signalling regulators without a cited paper, each inhibits BOK: BCL2L1 [Cui2007, Wang]
- CTNNB1 (Catenin beta-1) represses transcription of BOK [TFactS; PMID 12907606]
- SRF (Serum response factor) induces transcription of BOK [ExTRI, NTNU.Curated; PMID 22185759]
- TCF7L2 (Transcription factor 7-like 2) represses transcription of BOK [TFactS; PMID 12907606]

Intercellular roles and location: intracellular, transmembrane